MNXR199837: reaction in the MetaNetX namespace

Reaction: 2-oxoglutarate + ADP-6''-amino-6''-deoxy-D-glycero-alpha-D-galacto-heptose = ADP-6''-oxo-D-glycero-alpha-D-galacto-heptose + L-glutamate
Mass and charge balanced.
Compounds:
- 2-oxoglutarate (MNXM1368744; chebi:16810), C5H4O5, charge -2, SMILES O=C([O-])CCC(=O)C(=O)[O-]
- ADP-6''-amino-6''-deoxy-D-glycero-alpha-D-galacto-heptose (MNXM1559734; metacycM:CPD-25585), C17H27N6O15P2, charge -1, SMILES NC1=C2N=CN([C@@H]3O[C@H](COP(=O)([O-])OP(=O)([O-])O[C@H]4O[C@H]([C@H]([NH3+])CO)[C@H](O)[C@H](O)[C@H]4O)[C@@H](O)[C@H]3O)C2=NC=N1
- ADP-6''-oxo-D-glycero-alpha-D-galacto-heptose (MNXM1559740; metacycM:CPD-25594), C17H23N5O16P2, charge -2, SMILES NC1=C2N=CN([C@@H]3O[C@H](COP(=O)([O-])OP(=O)([O-])O[C@H]4O[C@H](C(=O)CO)[C@H](O)[C@H](O)[C@H]4O)[C@@H](O)[C@H]3O)C2=NC=N1
- L-glutamate (MNXM741173; chebi:29985), C5H8NO4, charge -1, SMILES [NH3+][C@@H](CCC(=O)[O-])C(=O)[O-]
EC numbers: 2.6.1

The same reaction in each source database:
- MetaCyc RXN-23149: ADP-6''-oxo-D-glycero-alpha-D-galacto-heptose + L-glutamate <=> ADP-6''-amino-6''-deoxy-D-glycero-alpha-D-galacto-heptose + 2-oxoglutarate
